Relations of Homo sapiens PLCH1 in HumanCyc, through Pathway Commons
These relations were computed from reaction records, so a cited paper may support only one of the underlying steps.

PLCH1 catalyses a step that follows the step catalysed by TPTE2.
PLCH1 catalyses a step that precedes the step catalysed by AGK; CEPT1 [PMID 1644792, 2167438, 7607669, 7612006, 7633416, 7789993 and 17 more]; DAGLA [PMID 1333955, 1644792, 2550068, 2841328, 7890667, 8407970 and 15 more]; DAGLB [PMID 1333955, 1644792, 2550068, 2841328, 7890667, 8407970 and 15 more]; DGAT1 [PMID 1644792, 2167438, 7607669, 7612006, 7633416, 7789993 and 17 more]; DGAT2 [PMID 1644792, 2167438, 7607669, 7612006, 7633416, 7789993 and 17 more]; DGKA [PMID 1333955, 1644792, 2167438, 2175712, 2550068, 2841328 and 32 more]; DGKB [PMID 1333955, 1644792, 2167438, 2175712, 2550068, 2841328 and 32 more]; DGKD [PMID 1333955, 1644792, 2167438, 2175712, 2550068, 2841328 and 32 more]; DGKE [PMID 1333955, 1644792, 2175712, 2550068, 2841328, 7890667 and 16 more]; DGKG [PMID 1333955, 1644792, 2167438, 2175712, 2550068, 2841328 and 32 more]; DGKH [PMID 1333955, 1644792, 2167438, 2175712, 2550068, 2841328 and 32 more]; DGKI [PMID 1333955, 1644792, 2167438, 2175712, 2550068, 2841328 and 32 more]; DGKK [PMID 1333955, 1644792, 2175712, 2550068, 2841328, 7890667 and 16 more]; DGKQ [PMID 1333955, 1644792, 2167438, 2175712, 2550068, 2841328 and 32 more]; DGKZ [PMID 1333955, 1644792, 2167438, 2175712, 2550068, 2841328 and 32 more]; INPP5F; LIPE [PMID 8812477]; MOGAT1; MOGAT3; SELENOI [PMID 1644792, 2167438, 7607669, 7612006, 7633416, 7789993 and 17 more].